Organism: Bos taurus
Type: enzyme
General function: Involved in sequence-specific DNA binding

Associated metabolites
Zinc

Protein: LHX5 protein (gene LHX5, UniProt A6QQY6, BMDBP02537)